Possible Homo sapiens genes, matched automatically to the figure's text: PRKCD, PRKCB, PRKCI, PRKCH, PRKD3, PRKCZ, TPSAB1, PRKCE, PRKCG, PRKCQ, PRKCA

Caption: Trehalose synthesis pathway in C. gattii. Black and dashed arrows represent proven and proposed regulations of the pathway, respectively. − and + represent negative and positive regulation, respectively.
Paper: The Trehalose Synthesis Pathway Is an Integral Part of the Virulence Composite for Cryptococcus gattii    . Popchai Ngamskulrungroj, et al. Infect Immun. 2009 Oct;77(10):4584-4596. PMC2747965, F1
Pathway figure: Trehalose synthesis pathway in C
